FMN regulon
Roseiflexus castenholzii DSM 13941, RegPrecise 3

Biological process: Riboflavin biosynthesis
Effector: Flavin mononucleotide
Regulator family: RF00050
Regulog: FMN - Chloroflexia
Regulator type: RNA regulatory element
Size: 2 genes in 1 operons
Method: comparative genomics reconstruction; positions are relative to the first gene's start codon

Regulated operons:
Operon ribX-ribY
  Element: CTACGATCTTCGGGG... at -386 (score 97.6)
  ribX (Rcas_2389): Predicted riboflavin ABC transporter, transmembrane component RibX
  ribY (Rcas_2388): Predicted riboflavin ABC transporter, substrate-binding component RibY
